A compound

Properties:
Formula: C6H9NO2
Exact mass: 127.0633
Mol weight: 127.14

This compound is alpha-(Methylenecyclopropyl)glycine.
KEGG compound C08292

Cross-references:
CAS: 2517-07-9
PubChem: 10490
KNApSAcK: C00001381
NIKKAJI: J540.699D
